Drug: Olorofim (JAN/USAN/INN)
KEGG drug D12505

## Properties
  Formula: C28H27FN6O2
  Exact mass: 498.2180
  Mol weight: 498.55

## Efficacy
  Antifungal

## Targets
  DHODH

## Pathways of the targets
  Pyrimidine metabolism (ko00240)
  Biosynthesis of cofactors (ko01240)

## Classification
  Antimicrobials > Antifungals > Nucleic acid synthesis inhibitor > Other nucleic acid synthesis inhibitor

## Comment
  Treatment for invasive fungal disease

## Cross-references
  CAS: 1928707-56-5
  PubChem: 497620918
